Escherichia coli str. B substr. BL21(DE3) (BioModels MODEL2408040002): Glycine, serine and threonine metabolism
Organism: Escherichia coli
28 reactions and 35 genes.
The model assigns no subsystems; reactions are grouped by the KEGG pathway of their KEGG reaction, so a group may be only a fragment of its pathway.

- H+ + Hydroxypyruvate + NADPH -> (R)-Glycerate + NADP+ in the cytosol. Hydroxypyruvate reductase (NADPH) (EC 1.1.1.-, 1.1.1.79, 1.1.1.81), encoded by ghrA or ghrB.
- ATP + (R)-Glycerate -> D-Glycerate 2-phosphate + ADP + H+ in the cytosol. Glycerate kinase (EC 2.7.1.165, 2.7.1.31), encoded by garK.
- D-Glycerate 2-phosphate <-> 3-Phospho-D-glycerate in the cytosol. Phosphoglycerate mutase (EC 5.4.2.1, 5.4.2.11, 5.4.2.12), encoded by gpmA or gpmM.
- 3-Phospho-D-glycerate + NAD+ -> 3-Phosphohydroxypyruvate + H+ + NADH in the cytosol. Phosphoglycerate dehydrogenase (EC 1.1.1.95), encoded by serA.
- 3-Phosphohydroxypyruvate + L-Glutamate -> 2-Oxoglutarate + O-Phospho-L-serine in the cytosol. Phosphoserine transaminase (EC 2.6.1.52), encoded by serC.
- H2O + O-Phospho-L-serine -> Phosphate + L-Serine in the cytosol. Phosphoserine phosphatase (L-serine) (EC 3.1.3.3), encoded by serB.
- L-Serine + 5,6,7,8-Tetrahydrofolate <-> Glycine + H2O + 5,10-Methylenetetrahydrofolate in the cytosol. Glycine hydroxymethyltransferase, reversible (EC 2.1.2.1), encoded by glyA.
- Acetyl-CoA + Glycine <-> L-2-Amino-3-oxobutanoate + CoA in the cytosol. Glycine C-acetyltransferase (EC 2.3.1.29, 2.3.1.37), encoded by kbl.
- L-Serine -> Ammonium + Pyruvate in the cytosol. L-serine deaminase (EC 4.3.1.15, 4.3.1.17, 4.3.1.19), encoded by tnaA or sdaA or tdcG or sdaB or tdcB.
- C'-(3-Indolyl)-glycerol 3-phosphate + L-Serine -> Glyceraldehyde 3-phosphate + H2O + L-Tryptophan in the cytosol. Tryptophan synthase (indoleglycerol phosphate) (EC 4.2.1.20), encoded by trpA and trpB.
- ATP + (R)-Glycerate -> 3-Phospho-D-glycerate + ADP + H+ in the cytosol. Glycerate kinase (EC 2.7.1.31), encoded by glxK.
- ATP + L-Homoserine -> ADP + H+ + O-Phospho-L-homoserine in the cytosol. Homoserine kinase (EC 2.7.1.39), encoded by thrB.
- H2O + O-Phospho-L-homoserine -> Phosphate + L-Threonine in the cytosol. Threonine synthase (EC 4.2.3.1), encoded by thrC.
- NAD+ + L-Threonine -> L-2-Amino-3-oxobutanoate + H+ + NADH in the cytosol. L-threonine dehydrogenase (EC 1.1.1.103), encoded by tdh or yiaY.
- L-Threonine -> 2-Oxobutanoate + Ammonium in the cytosol. L-threonine deaminase (EC 4.3.1.19), encoded by ilvA or tdcB.
- L-Threonine -> Acetaldehyde + Glycine in the cytosol. Threonine aldolase (EC 4.1.2.48, 4.1.2.5), encoded by glyA or ltaE.
- H+ + Hydroxypyruvate + NADH -> (R)-Glycerate + NAD+ in the cytosol. Hydroxypyruvate reductase (NADH) (EC 1.1.1.26, 1.1.1.29, 1.1.1.81), encoded by ghrA or ghrB.
- L-Aspartate + ATP <-> 4-Phospho-L-aspartate + ADP in the cytosol. Aspartate kinase (EC 2.7.2.4), encoded by metL or thrA or lysC.
- L-Aspartate 4-semialdehyde + NADP+ + Phosphate <-> 4-Phospho-L-aspartate + H+ + NADPH in the cytosol. Aspartate-semialdehyde dehydrogenase (EC 1.2.1.11), encoded by asd.
- L-Homoserine + NADP+ <-> L-Aspartate 4-semialdehyde + H+ + NADPH in the cytosol. Homoserine dehydrogenase (NADPH) (EC 1.1.1.3), encoded by metL or thrA.
- Choline + NAD+ -> Betaine aldehyde + H+ + NADH in the cytosol. Choline dehydrogenase (EC 1.1.1.-, 1.1.1.1), encoded by betA.
- Betaine aldehyde + H2O + NAD+ -> Glycine betaine + 2 H+ + NADH in the cytosol. Betaine-aldehyde dehydrogenase (EC 1.2.1.8), encoded by betB.
- Betaine aldehyde + H2O + NADP+ -> Glycine betaine + 2 H+ + NADPH in the cytosol. Betaine-aldehyde dehydrogenase (EC 1.2.1.8), encoded by betB.
- H2O + O-Phospho-L-serine -> Phosphate + L-Serine in the periplasm. Phospho-L-serine phosphatase (periplasmic) (EC 3.1.3.3), encoded by aphA or phoA.
- H2O + O2 + Sarcosine -> Formaldehyde + Glycine + Hydrogen peroxide in the cytosol. Sarcosine oxidase (EC 1.5.3.1), encoded by solA.
- D-Serine -> Ammonium + Pyruvate in the cytosol. D-serine deaminase (EC 4.3.1.18), encoded by dsdA.
- Aminoacetone + H2O + O2 -> Hydrogen peroxide + Methylglyoxal + Ammonium in the cytosol. Aminoacetone:oxygen oxidoreductase(deaminating)(flavin-containing) (EC 1.4.3.21, 1.4.3.4, 1.4.3.6), no gene assigned.
- Aminoacetone + H+ + NADH <-> 1-Aminopropan-2-ol + NAD+ in the cytosol. Aminopropanol dehydrogenase reversible (EC 1.1.1.75, 2.3.1.37), encoded by gldA.

Genes: glyA, tnaA, sdaA, tdcG, sdaB, tdcB, tdh, yiaY, kbl, betB, ghrA, ghrB, thrB, thrC, metL, thrA, lysC, asd, garK, serC, trpA, trpB, serB, betA, aphA, phoA, solA, ilvA, serA, dsdA, gpmA, gpmM, glxK, ltaE, gldA